An enzyme

Reaction
* dethiobiotin + sulfur-(sulfur carrier) + 2 S-adenosyl-L-methionine + 2 reduced [2Fe-2S] ferredoxin = biotin + (sulfur carrier) + 2 L-methionine + 2 5'-deoxyadenosine + 2 oxidized [2Fe-2S] ferredoxin

Reactions in KEGG
* Dethiobiotin + Sulfur donor + 2 S-Adenosyl-L-methionine + 2 e- + 2 H+ <=> Biotin + 2 L-Methionine + 2 5'-Deoxyadenosine (R01078)

Substrates
* dethiobiotin; sulfur-(sulfur carrier); S-adenosyl-L-methionine; reduced [2Fe-2S] ferredoxin

Products
* biotin; (sulfur carrier); L-methionine; 5'-deoxyadenosine; oxidized [2Fe-2S] ferredoxin

Pathways
* Biotin metabolism (map00780)
* Metabolic pathways (map01100)

Name of this enzyme: biotin synthase
EC 2.8.1.6
Class: Transferases > Transferring sulfur-containing groups > Sulfurtransferases
Systematic name: dethiobiotin:sulfur-(sulfur carrier) sulfurtransferase
Also called: dethiobiotin:sulfur sulfurtransferase

Comment
* The enzyme binds a [4Fe-4S] and a [2Fe-2S] cluster. In every reaction cycle, the enzyme consumes two molecules of AdoMet. The first reaction produces 5'-deoxyadenosine and 4,5-secobiotin. Reaction with another equivalent of AdoMet results in abstraction of the C-6 methylene pro-S hydrogen atom from 4,5-secobiotin, and the resulting carbon radical is quenched via formation of an intramolecular C-S bond, thus closing the biotin tetrahydrothiophene ring. The sulfur donor is believed to be the [2Fe-2S] cluster, which is sacrificed in the process, so that in vitro the reaction is a single turnover. In vivo, the [2Fe-2S] cluster can be reassembled by the Isc or Suf iron-sulfur cluster assembly systems, to allow further catalysis.

Orthologs
* biotin synthase (bioB, K01012): budding yeast BIO2; Arabidopsis BIO2; E. coli bioB

History
* EC 2.8.1.6 created 1999, modified 2006, modified 2011, modified 2014

References
* Trainor DA et al. Biotin biosynthesis. 2. Stereochemistry of sulfur introduction at C-4 of dethiobiotin. J Am Chem Soc 102:1467-1468 (1980)
* Shiuan D and Campbell A. Transcriptional regulation and gene arrangement of Escherichia coli, Citrobacter freundii and Salmonella typhimurium biotin operons. Gene 67:203-11 (1988) PMID:2971595
* Zhang S et al. The gene for biotin synthase from Saccharomyces cerevisiae: cloning, sequencing, and complementation of Escherichia coli strains lacking biotin synthase. Arch Biochem Biophys 309:29-35 (1994) PMID:8117110
* Ugulava NB et al. Biotin synthase contains two distinct iron-sulfur cluster binding sites: chemical and spectroelectrochemical analysis of iron-sulfur cluster interconversions. Biochemistry 40:8343-51 (2001) PMID:11444981
* Berkovitch F et al. Crystal structure of biotin synthase, an S-adenosylmethionine-dependent radical enzyme. Science 303:76-9 (2004) PMID:14704425
* Lotierzo M et al. Biotin synthase mechanism: an overview. Biochem Soc Trans 33:820-3 (2005) PMID:16042606
* Taylor AM et al. 9-Mercaptodethiobiotin is formed as a competent catalytic intermediate by Escherichia coli biotin synthase. Biochemistry 47:9309-17 (2008) PMID:18690713
* Reyda MR et al. A complex between biotin synthase and the iron-sulfur cluster assembly chaperone  HscA that enhances in vivo cluster assembly. Biochemistry 48:10782-92 (2009) PMID:19821612
